Organism: Homo sapiens
Source: CORUM
Cell line: HEK293 cells
Purification: anti tag coimmunoprecipitation
Reference: PMID 12545177

Subunits (3):
- PALS1 (protein associated with LIN7 1, MAGUK p55 family member): Protein PALS1
- PARD6A (par-6 family cell polarity regulator alpha): Partitioning defective 6 homolog alpha
- PARD3 (par-3 family cell polarity regulator): Partitioning defective 3 homolog

Complex: PALS1-PAR3-PAR6 complex
HEK 293 cells transiently expressed with Mys-PALS1 and HA-Par6 or HA-Par3 showed that Par6, but not Par3, coimmunoprecipitated with PALS1. However, when all three proteins were expressed together, the authors detected a complex of PALS1 with both Par6 and Par3.
Functions: cell-cell junction assembly; axis specification; cell junction; anisotropic cell growth
